A KEGG ortholog group

Functional classification:
- KEGG Orthology (KO) > Brite Hierarchies > Protein families: metabolism > Peptidases and inhibitors
- Peptidases and inhibitors > Serine peptidases > Family S1: chymotrypsin family

Name of this ortholog: complement C1r subcomponent-like protein
KEGG ortholog K24791
Symbol: C1RL
EC: 3.4.21.-

Genes in model organisms:
- Homo sapiens (human): C1RL
- Mus musculus (house mouse): C1rl
- Rattus norvegicus (rat): C1rl

References:
- Lin N et al. A novel human dendritic cell-derived C1r-like serine protease analog inhibits complement-mediated cytotoxicity. Biochem Biophys Res Commun 321:329-36 (2004) doi:10.1016/j.bbrc.2004.06.127
